Transport systems of one family in the Transporter Classification Database (Pore-Forming Toxins (Proteins and Peptides)).

Polybia-Mastoparan-1 peptide, Polybia-MP1 of 14 aas. Polybia-MP1 (MP1) is a bioactive host-defense peptide with known anticancer properties. Its activity is dependent on phosphatidylserine (PS) and phosphatidyl ethanolamine (PE) in the outer leaflet of cancer cell membranes (Leite et al. 2015). zit is a hemotactic peptide for polymorphonucleated leukocytes (PMNL), but causing no hemolysis to rat erythrocytes and no mast cell degranulation activity at physiological concentrations. It is also a potent antimicrobial peptide against Gram-positive bacteria B. subtilis CCT 2576 (MIC=4 µg/ml), and S. aureus ATCC 6538 (MIC=15 µg/ml) as well as Gram-negative bacteria E. coli ATCC 25922 (MIC=8 µg/ml) and P. aeruginosa ATCC 15422 (MIC=8 µg/ml) (Souza et al. 2005).
  Example: Polybia-MP1 of Polybia paulista (Neotropical social wasp) (Swarm-founding polistine wasp)
  Substrates: molecule
  Protein: P0C1Q4 - Polybia-mastoparan-I - Polybia paulista (Neotropical social wasp) (Swarm-founding polistine wasp) - Secreted

Mastoparan (MP) of 14 aas. Potent antimicrobial peptide against both Gram-positive and Gram-negative bacteria. This hemolytic peptide shows potent histamine releasing activities on rat peritoneal mast cells.
  Example: MP of Protonectarina sylveirae (Brazilian wasp)
  Substrates: molecule
  Protein: P0C1Q5 - Protonectarina mastoparan - Protonectarina sylveirae (Brazilian wasp) - Secreted

The entry described above is The Mastoparin Peptide 1 (MPP1) Family (TC 1.C.118).